Candidate Homo sapiens genes, from OCR of the figure and alias matching: TGIF1, SMAD4, SMAD2, SMAD3

Caption: TGIF1 is the contextual determinant of PML nucleocytoplasmic shuttling. (1) PML delocalization was initiated by escape of nuclear interaction with TGF-β Induced Factor Homeobox 1 (TGIF1) to prevent cPML translocation to the cytoplasm. (2) Cytoplasmic promyelocytic leukemia (cPML) appears to preferentially interact with phosphorylated Smad2/3 and acts as an essential activator of TGF-β signaling (3) Activation of the canonical TGF-β signaling pathway
Paper: PSPC1 is a new contextual determinant of aberrant subcellular translocation of oncogenes in tumor progression. Yaw-Dong Lang, et al. J Biomed Sci. 2021;28:57. PMC8327449, F3
Pathway figure: PSPC1 is a new contextual determinant of aberrant subcellular translocation of oncogenes in tumor progression
